CHRNA6:CHRNB2 nAChR activity GABAergic synaptic transmission, GABAergic. (Human)
Organism: Rattus norvegicus
Type: Gene Ontology causal activity model
Gene products: Chrna6, Chrnb2

Activities:
1. acetylcholine-gated monoatomic cation-selective channel activity, enabled by acetylcholine-gated channel complex (made of Chrna6, Chrnb2) [sequence similarity: GO_REF:0000024]
   calcium(2+) => calcium(2+) (located in cytoplasm) [GO_REF:0000024]
   occurs in: presynaptic membrane (part of GABA-ergic synapse) [GO_REF:0000024]
   part of: acetylcholine receptor signaling pathway (part of regulation of dopamine secretion) [GO_REF:0000024]
   small-molecule activator (+): acetylcholine
2. calcium(2+)
   input: acetylcholine-gated monoatomic cation-selective channel activity
   located in: extracellular region